Reaction: H2O + His-Pro-Leu <-> L-Leucine + His-Pro (SABIO-RK)

Lactococcus lactis subsp. cremoris: dipeptidyl-peptidase IV (EC 3.4.14.5). Source: Catalytic properties of X-prolyl dipeptidyl aminopeptidase from Lactococcus lactis subsp. cremoris nTR (PMID 1369485).
  H2O + His-Pro-Leu => His-Pro + L-Leucine; rate law Michaelis-Menten; pH 8, 37 °C; kcat 418 s^-1, concentration(unknown compound) 0.0001 M, Km(His-Pro-Leu) 6e-05 M, concentration(His-Pro-Leu) 5e-05 to 0.001 M, kcat/Km(His-Pro-Leu) 7e+06 M^-1 s^-1